Organism: Homo sapiens
Source: CORUM
Purification: electron microscopy; chromatography technology
Reference: PMID 15831485

Subunits (3):
- PCNA (proliferating cell nuclear antigen): Proliferating cell nuclear antigen
- RPA1 (replication protein A1): Replication protein A 70 kDa DNA-binding subunit
- KIN (Kin17 DNA and RNA binding protein): DNA/RNA-binding protein KIN17

Complex: KIN17-PCNA-RPA70 complex
This complex associates with DNA polymerase alpha.
Functions: cell cycle checkpoint signaling; DNA binding; DNA replication; nuclear matrix
